Organism: Homo sapiens

Receptors in cell-cell communication lists:
- S1PR1 (Sphingosine 1-phosphate receptor 1): listed by Pavlicev 2017
- S1PR2 (Sphingosine 1-phosphate receptor 2): listed by Pavlicev 2017
- S1PR3 (Sphingosine 1-phosphate receptor 3): listed by Pavlicev 2017
- S1PR4 (Sphingosine 1-phosphate receptor 4): listed by Pavlicev 2017
- S1PR5 (Sphingosine 1-phosphate receptor 5): listed by Pavlicev 2017

Ligand: ASAH1
Protein name: Acid ceramidase